MNXR180936: S-adenosyl-L-methionine:Mg-protoporphyrin IX methyltransferase

Reaction: S-adenosyl-L-homocysteine (MNXM1102167) + Magnesium protoporphyrin IX monomethyl ester (MNXM148334) = S-adenosyl-L-methionine (MNXM1363767) + Mg-protoporphyrin IX (MNXM732749)
Not balanced or not checked.
Compounds:
- S-adenosyl-L-homocysteine (MNXM1102167; chebi:57856), C14H20N6O5S, charge 0, SMILES NC1=NC=NC2=C1N=CN2[C@@H]1O[C@H](CSCC[C@H]([NH3+])C(=O)[O-])[C@@H](O)[C@H]1O
- Magnesium protoporphyrin IX monomethyl ester (MNXM148334; biggM:mppp9me)
- S-adenosyl-L-methionine (MNXM1363767; chebi:59789), C15H23N6O5S, charge 1, SMILES C[S+](CC[C@H]([NH3+])C(=O)[O-])C[C@H]1O[C@@H](N2C=NC3=C2N=CN=C3N)[C@H](O)[C@@H]1O
- Mg-protoporphyrin IX (MNXM732749; seedM:cpd02216), C34H30MgN4O4, charge -2, SMILES C=CC1=C(C)C2=N/C1=C\C1=C(C)C(CCC(=O)[O-])=C3/C=C4\N=C(/C=C5/C(C)=C(C=C)/C(=C/2)N5[Mg]N13)C(C)=C4CCC(=O)[O-]

The same reaction in each source database:
- ModelSEED rxn35403 (S-adenosyl-L-methionine:Mg-protoporphyrin IX methyltransferase; R_MPMT): S-Adenosyl-L-methionine + Mg-protoporphyrin IX = S-Adenosyl-homocysteine + H+ + Magnesium protoporphyrin IX monomethyl ester
